Antagonistic Gene Paralogs Upf3a and Upf3b Govern Nonsense-Mediated RNA Decay (human)
GO-CAM causal activity model. Organism: Homo sapiens.
Gene products: UPF3A

Activities:
1. protein sequestering activity, enabled by UPF3A [mutant phenotype: PMID 27040500]
   part of: negative regulation of nuclear-transcribed mRNA catabolic process, nonsense-mediated decay [PMID 27040500]